Sialoglycoproteins
Mus musculus, Comparative Toxicogenomics Database, MeSH D012795

Interactions in context:
- [ST6GAL1 protein results in increased abundance of Sialoglycoproteins] which results in increased glycosylation of and results in increased activity of ITGB1 protein (PMID 28031460)
- [[ST6GAL1 protein results in increased abundance of Sialoglycoproteins] which results in increased glycosylation of and results in increased activity of ITGB1 protein] which results in increased phosphorylation of PTK2 protein (PMID 28031460)
- ST6GAL1 protein results in increased abundance of Sialoglycoproteins (PMID 28031460)

Effects on cell and tissue processes:
- [[[ST6GAL1 protein results in increased abundance of Sialoglycoproteins] which results in increased glycosylation of and results in increased activity of ITGB1 protein] which results in increased phosphorylation of PTK2 protein] which results in decreased positive regulation of fat cell differentiation, in 3T3-L1 Cells (PMID 28031460)
